MNXR168601: reaction in the MetaNetX namespace

Reaction: 2 Fe(II)-[cytochrome c] (MNXM1090057) + nitroxyl (MNXM726496) = 2 Fe(III)-[cytochrome c] (MNXM1090881) + hydroxylamine (MNXM730229)
Not balanced or not checked.
Compounds:
- Fe(II)-[cytochrome c] (MNXM1090057; rheaG:10350)
- nitroxyl (MNXM726496; chebi:84879), HNO, charge 0, SMILES [H]N=O
- Fe(III)-[cytochrome c] (MNXM1090881; rheaG:14399)
- hydroxylamine (MNXM730229; chebi:15429), H3NO, charge 0, SMILES [H]ON([H])[H]

The same reaction in each source database:
- Rhea 45040: hydroxylamine + 2 Fe(III)-[cytochrome c] = nitroxyl + 2 Fe(II)-[cytochrome c] + 2 H(+)
